Regulating the microenvironment with nanomaterials: Potential strategies to ameliorate COVID-19
Regulating the microenvironment with nanomaterials: Potential strategies to ameliorate COVID-19. Zhicheng Liu, et al. Acta Pharm Sin B. 2023 Feb 21  PMC9941074, F2

Activation of the inflammatory response and associated molecular signaling pathways leads to a disordered internal host environment in patients with COVID-19. SARS-CoV-2 infects human cells, and its byproducts are detected by TLR3/7/8, RIG-I/MDA5 and NLRP3. The downstream transcription factors IRF3/7 are then activated to induce IFN-I production and trigger the canonical NF-κB pathway by promoting IKKα/IKKβ/NEMO-mediated phosphorylation of IκBs, which leads to the translocation of the RelA/p50 complex into the nucleus and the subsequent transcription of various genes associated with inflammation. ROS and excessive cytokine release also trigger the canonical NF-κB pathway and the noncanonical NF-κB pathway by activating NIK. ROS stimulate the NLRP3 inﬂammasome and facilitate the maturation of pro-IL-18 and pro-IL-1β. IFN-I also activates the JAK/STAT pathway and promotes ISGs expression. Ang II is transformed to Ang 1-7 by ACE2, and Ang II promotes ROS production, which is facilitated by AT1R and NADPH oxidase.

Possible Homo sapiens genes, matched automatically to the figure's text: TYK2, JAK1, STAT2, STAT1, IRF9, ACE, ACE2, NLRP3, CA1, IL19, MAVS, IRF3, IRF7, TMPRSS2, TRAF3, TBK1, TLR3, TLR8, TLR7, TRAF6
